Glycolytic Pathway in T
Incorporation of enzyme concentrations into FBA and identification of optimal metabolic pathways. Rajat K De, et al. BMC Syst Biol. 2008;2:65-65. PMC2533768, Figure 3

Glycolytic Pathway in T. pallidum. Glycolytic pathway in T. pallidum consisting of 13 metabolites and 25 fluxes (reversible reactions are shown by double arrows). The starting metabolite is α-D-Glucose-1P and the target product is phosphoenolpyruvate respectively. The bold (black) arrows represent the optimal pathway obtained by the present method and the bold (white) arrows represent the optimal pathway obtained by the extreme pathway analysis.
